A compound

## Properties
* Formula: C12H15N3O6
* Exact mass: 297.0961
* Mol weight: 297.26

This compound is Musk xylene.
KEGG compound C19462

## Cross-references
* CAS: 81-15-2
* PubChem: 124490134
